Organism: Catharanthus roseus (Madagascar periwinkle) (Vinca rosea)

Member: Secologanin synthase 1, gene SLS1, UniProt Q05047, EC 1.14.19.62
  loganin + reduced [NADPH--hemoprotein reductase] + O2 => secologanin + oxidized [NADPH--hemoprotein reductase] + 2 H2O + H(+) [RHEA:20585] PMID:11135113, PMID:26285573
  secologanin + reduced [NADPH--hemoprotein reductase] + O2 => secoxyloganin + oxidized [NADPH--hemoprotein reductase] + H2O + 2 H(+) [RHEA:72667] PMID:26285573
  Cofactors: heme
  Location: Endoplasmic reticulum membrane; Single-pass membrane protein

Pathway: secologanin biosynthesis (alkaloid biosynthesis) in Catharanthus roseus (Madagascar periwinkle) (Vinca rosea).
